# [Ribulose-1,5-bisphosphate carboxylase]-L-lysine
KEGG compound C06403
Also called: [Ribulose-bisphosphate carboxylase large chain]-L-lysine; [RbcL]-L-lysine

[Properties]
  Formula: C7H13N3O2R2

[Reactions]
  3 S-Adenosyl-L-methionine + [Ribulose-1,5-bisphosphate carboxylase]-L-lysine + H+ <=> 3 S-Adenosyl-L-homocysteine + [Ribulose-1,5-bisphosphate carboxylase]-N6,N6,N6-trimethyl-L-lysine (R05179, EC 2.1.1.127)

[Comment]
  Generic compound in reaction hierarchy

[Cross-references]
  PubChem: 8639
  ChEBI: 10179
